Organism: Bacillus subtilis 168
Source: SubtiWiki functional category

Genes and their functions:
- flhG (BSU_16410): determination of flagellation pattern, activation of flhF
   product: GTPase activating protein
   reaction: ATP + H2O => ADP + H+ + phosphate; binds flhF and stimulates its GTPase activity [PMID 22056770]; controls the distance between the flagellar bodies [PMID 23190039]
   localization: cytoplasm (homogeneous) and flagellar basal body [PMID 25733861, 16479537]
- lytC (BSU_35620): major autolysin, cell separation, wall turnover
   product: N-acetylmuramoyl-L-alanine amidase
   EC: 3.5.1.28
   reaction: Hydrolyzes the link between N-acetylmuramoyl residues and L-amino acid residues in certain cell-wall glycopeptides (according to UniProt)
   localization: secreted (according to Swiss-Prot); for an analysis of motion of lytC, see [PMID 38381561]
- ycdA (BSU_02780): swarming motility
   product: lipoprotein
   localization: lipoprotein [PMID 22496484]; membrane associated [PMID 18763711]
- yozG (BSU_18740): unknown

The category is: Motility and chemotaxis/ other

Parent categories: Lifestyles > Exponential and early post-exponential lifestyles > Motility and chemotaxis
